TPP regulon
Acinetobacter sp. ADP1, RegPrecise 3

Biological process: Thiamine biosynthesis
Effector: Thiamine pyrophosphate
Regulator family: RF00059
Regulog: TPP - Moraxellaceae
Regulator type: RNA regulatory element
Size: 1 genes in 1 operons
Method: comparative genomics reconstruction; positions are relative to the first gene's start codon

Regulated operons:
Operon thiC
  Element: TGCATGCTTGACGGA... at -215 (score 69.1)
  thiC (ACIAD0276): Thiamine biosynthesis protein ThiC
